MNXR175918: yersiniabactin synthase

Reaction: 3 S-adenosyl-L-homocysteine (MNXM1102167) + NADP(+) (MNXM5) + CoA (MNXM727276) + AMP (MNXM728294) + yersiniabactin (MNXM732724) + 8 H2O (WATER) = malonyl-CoA (MNXM1106093) + 3 S-adenosyl-L-methionine (MNXM1363767) + 3 L-cysteine (MNXM738068) + NADPH (MNXM738702) + 2-hydroxybenzoyl-5'-AMP (MNXM7760)
Not balanced or not checked.

The same reaction in each source database:
- ModelSEED rxn21403 (yersiniabactin synthase; RXN-11105.c): NADPH + 3 S-Adenosyl-L-methionine + 8 H+ + Malonyl-CoA + 3 L-Cysteine + salicylate-adenylate = 8 H2O + NADP + CoA + AMP + 3 S-Adenosyl-homocysteine + Yersiniabactin
